ortho-topolin riboside (part 2 of 2)
Homo sapiens, Comparative Toxicogenomics Database, MeSH C575434

- [ortho-topolin riboside affects carbohydrate metabolic process] which results in increased abundance of alpha-glycerophosphoric acid, in Lung, Cell Line, Tumor (PMID 35066937)
- [ortho-topolin riboside affects carbohydrate metabolic process] which results in increased abundance of alpha-glycerophosphoric acid, in Lung, Cell Line (PMID 35066937)
- [ortho-topolin riboside affects carbohydrate metabolic process] which results in increased abundance of Glucose-6-Phosphate, in Lung, Cell Line, Tumor (PMID 38325522)
- AKT1 protein affects the reaction [ortho-topolin riboside results in decreased cell population proliferation], in A549 Cells (PMID 35066937)
- ortho-topolin riboside results in decreased cell population proliferation, in A549 Cells (PMID 35066937)
- U 0126 inhibits the reaction [ortho-topolin riboside results in decreased cell population proliferation], in A549 Cells (PMID 35066937)
- Wortmannin inhibits the reaction [ortho-topolin riboside results in decreased cell population proliferation], in A549 Cells (PMID 35066937)
- Melatonin promotes the reaction [ortho-topolin riboside results in decreased cellular metabolic process], in Lung, Cell Line, Tumor (PMID 38325522)
- ortho-topolin riboside promotes the reaction [Melatonin results in decreased cellular metabolic process], in Lung, Cell Line, Tumor (PMID 38325522)
- ortho-topolin riboside promotes the reaction [Melatonin results in decreased cellular metabolic process], in A549 Cells (PMID 38325522)
- ortho-topolin riboside results in decreased cellular metabolic process, in A549 Cells (PMID 35066937, 38325522)
- ortho-topolin riboside results in decreased cellular metabolic process, in Lung, Cell Line, Tumor (PMID 35066937, 38325522)
- ortho-topolin riboside results in decreased cellular metabolic process, in Lung, Cell Line (PMID 35066937)
- ortho-topolin riboside results in decreased cellular respiration, in A549 Cells, Mitochondria (PMID 35066937)
- ortho-topolin riboside affects ceramide metabolic process, in Lung, Cell Line, Tumor (PMID 35066937)
- ortho-topolin riboside affects ceramide metabolic process, in Lung, Cell Line (PMID 35066937)
- [ortho-topolin riboside affects ceramide metabolic process] which affects the abundance of Ceramides, in Lung, Cell Line, Tumor (PMID 35066937)
- [ortho-topolin riboside affects ceramide metabolic process] which results in decreased abundance of Ceramides, in Lung, Cell Line (PMID 35066937)
- [Melatonin co-treated with ortho-topolin riboside] affects creatinine metabolic process, in A549 Cells (PMID 38325522)
- [Melatonin co-treated with ortho-topolin riboside] affects creatinine metabolic process, in Lung, Cell Line, Tumor (PMID 38325522)
- [[Melatonin co-treated with ortho-topolin riboside] affects creatinine metabolic process] which results in decreased abundance of Creatinine, in A549 Cells (PMID 38325522)
- [[Melatonin co-treated with ortho-topolin riboside] affects creatinine metabolic process] which results in decreased abundance of Creatinine, in Lung, Cell Line, Tumor (PMID 38325522)
- ortho-topolin riboside affects creatinine metabolic process, in A549 Cells (PMID 35066937)
- ortho-topolin riboside affects creatinine metabolic process, in Lung, Cell Line, Tumor (PMID 35066937, 38325522)
- ortho-topolin riboside affects creatinine metabolic process, in Lung, Cell Line (PMID 35066937)
- [ortho-topolin riboside affects creatinine metabolic process] which results in decreased abundance of Creatinine, in A549 Cells (PMID 35066937)
- [ortho-topolin riboside affects creatinine metabolic process] which results in decreased abundance of Creatinine, in Lung, Cell Line, Tumor (PMID 35066937)
- [ortho-topolin riboside affects creatinine metabolic process] which results in decreased abundance of Creatinine, in Lung, Cell Line (PMID 35066937)
- [ortho-topolin riboside affects creatinine metabolic process] which results in increased abundance of Creatinine, in Lung, Cell Line, Tumor (PMID 38325522)
- [Melatonin co-treated with ortho-topolin riboside] affects gamma-aminobutyric acid metabolic process, in A549 Cells (PMID 38325522)
- [Melatonin co-treated with ortho-topolin riboside] affects gamma-aminobutyric acid metabolic process, in Lung, Cell Line, Tumor (PMID 38325522)
- [[Melatonin co-treated with ortho-topolin riboside] affects gamma-aminobutyric acid metabolic process] which results in decreased abundance of gamma-Aminobutyric Acid, in A549 Cells (PMID 38325522)
- [[Melatonin co-treated with ortho-topolin riboside] affects gamma-aminobutyric acid metabolic process] which results in increased abundance of gamma-Aminobutyric Acid, in Lung, Cell Line, Tumor (PMID 38325522)
- ortho-topolin riboside affects gamma-aminobutyric acid metabolic process, in Lung, Cell Line, Tumor (PMID 38325522)
- [ortho-topolin riboside affects gamma-aminobutyric acid metabolic process] which results in increased abundance of gamma-Aminobutyric Acid, in Lung, Cell Line, Tumor (PMID 38325522)
- ortho-topolin riboside affects glycerol metabolic process, in Lung, Cell Line, Tumor (PMID 35066937)
- ortho-topolin riboside affects glycerol metabolic process, in Lung, Cell Line (PMID 35066937)
- ortho-topolin riboside affects glycerol metabolic process, in A549 Cells (PMID 35066937)
- [ortho-topolin riboside affects glycerol metabolic process] which results in decreased abundance of Glycerol, in Lung, Cell Line (PMID 35066937)
- [ortho-topolin riboside affects glycerol metabolic process] which results in increased abundance of Glycerol, in Lung, Cell Line, Tumor (PMID 35066937)
- [ortho-topolin riboside affects glycerol metabolic process] which results in increased abundance of Glycerol, in A549 Cells (PMID 35066937)
- Melatonin promotes the reaction [ortho-topolin riboside results in decreased glycolytic process], in A549 Cells (PMID 38325522)
- Melatonin promotes the reaction [ortho-topolin riboside results in decreased glycolytic process], in Lung, Cell Line, Tumor (PMID 38325522)
- ortho-topolin riboside results in decreased glycolytic process, in A549 Cells (PMID 35066937, 38325522)
- ortho-topolin riboside results in decreased glycolytic process, in Lung, Cell Line, Tumor (PMID 38325522)
- [Melatonin co-treated with ortho-topolin riboside] affects guanine metabolic process, in A549 Cells (PMID 38325522)
- [Melatonin co-treated with ortho-topolin riboside] affects guanine metabolic process, in Lung, Cell Line, Tumor (PMID 38325522)
- [[Melatonin co-treated with ortho-topolin riboside] affects guanine metabolic process] which results in decreased abundance of Guanine, in A549 Cells (PMID 38325522)
- [[Melatonin co-treated with ortho-topolin riboside] affects guanine metabolic process] which results in increased abundance of Guanine, in Lung, Cell Line, Tumor (PMID 38325522)
- ortho-topolin riboside affects guanine metabolic process, in A549 Cells (PMID 38325522)
- ortho-topolin riboside affects guanine metabolic process, in Lung, Cell Line, Tumor (PMID 38325522)
- [ortho-topolin riboside affects guanine metabolic process] which affects the abundance of Guanine, in Lung, Cell Line, Tumor (PMID 38325522)
- [ortho-topolin riboside affects guanine metabolic process] which results in decreased abundance of Guanine, in A549 Cells (PMID 38325522)
- [ortho-topolin riboside affects guanine metabolic process] which results in decreased abundance of Hypoxanthine, in Lung, Cell Line, Tumor (PMID 38325522)
- ortho-topolin riboside affects hydrogen peroxide metabolic process, in A549 Cells (PMID 35066937)
- [ortho-topolin riboside affects hydrogen peroxide metabolic process] which results in increased abundance of Hydrogen Peroxide, in A549 Cells (PMID 35066937)
- [Melatonin co-treated with ortho-topolin riboside] affects hypoxanthine metabolic process, in A549 Cells (PMID 38325522)
- [Melatonin co-treated with ortho-topolin riboside] affects hypoxanthine metabolic process, in Lung, Cell Line, Tumor (PMID 38325522)
- [[Melatonin co-treated with ortho-topolin riboside] affects hypoxanthine metabolic process] which affects the abundance of Hypoxanthine, in Lung, Cell Line, Tumor (PMID 38325522)
- [[Melatonin co-treated with ortho-topolin riboside] affects hypoxanthine metabolic process] which results in decreased abundance of Hypoxanthine, in A549 Cells (PMID 38325522)
- ortho-topolin riboside affects hypoxanthine metabolic process, in A549 Cells (PMID 35066937)
- ortho-topolin riboside affects hypoxanthine metabolic process, in Lung, Cell Line, Tumor (PMID 35066937)
- [ortho-topolin riboside affects hypoxanthine metabolic process] which results in decreased abundance of Hypoxanthine, in A549 Cells (PMID 35066937)
- [ortho-topolin riboside affects hypoxanthine metabolic process] which results in decreased abundance of Hypoxanthine, in Lung, Cell Line, Tumor (PMID 35066937)
- [Melatonin co-treated with ortho-topolin riboside] affects inosine metabolic process, in A549 Cells (PMID 38325522)
- [Melatonin co-treated with ortho-topolin riboside] affects inosine metabolic process, in Lung, Cell Line, Tumor (PMID 38325522)
- [[Melatonin co-treated with ortho-topolin riboside] affects inosine metabolic process] which affects the abundance of Inosine, in Lung, Cell Line, Tumor (PMID 38325522)
- [[Melatonin co-treated with ortho-topolin riboside] affects inosine metabolic process] which results in decreased abundance of Inosine, in A549 Cells (PMID 38325522)
- ortho-topolin riboside affects inosine metabolic process, in A549 Cells (PMID 38325522)
- ortho-topolin riboside affects inosine metabolic process, in Lung, Cell Line, Tumor (PMID 38325522)
- [ortho-topolin riboside affects inosine metabolic process] which affects the abundance of Inosine, in Lung, Cell Line, Tumor (PMID 38325522)
- [ortho-topolin riboside affects inosine metabolic process] which results in decreased abundance of Inosine, in A549 Cells (PMID 38325522)
- [Melatonin co-treated with ortho-topolin riboside] affects organic acid metabolic process, in A549 Cells (PMID 38325522)
- [Melatonin co-treated with ortho-topolin riboside] affects organic acid metabolic process, in Lung, Cell Line, Tumor (PMID 38325522)
- [[Melatonin co-treated with ortho-topolin riboside] affects organic acid metabolic process] which results in decreased abundance of aminomalonic acid, in A549 Cells (PMID 38325522)
- [[Melatonin co-treated with ortho-topolin riboside] affects organic acid metabolic process] which results in decreased abundance of fumaric acid, in A549 Cells (PMID 38325522)
- [[Melatonin co-treated with ortho-topolin riboside] affects organic acid metabolic process] which results in decreased abundance of fumaric acid, in Lung, Cell Line, Tumor (PMID 38325522)
- [[Melatonin co-treated with ortho-topolin riboside] affects organic acid metabolic process] which results in decreased abundance of Lactic Acid, in A549 Cells (PMID 38325522)
- [[Melatonin co-treated with ortho-topolin riboside] affects organic acid metabolic process] which results in decreased abundance of Lactic Acid, in Lung, Cell Line, Tumor (PMID 38325522)
- [[Melatonin co-treated with ortho-topolin riboside] affects organic acid metabolic process] which results in decreased abundance of malic acid, in A549 Cells (PMID 38325522)
- [[Melatonin co-treated with ortho-topolin riboside] affects organic acid metabolic process] which results in decreased abundance of malic acid, in Lung, Cell Line, Tumor (PMID 38325522)
- [[Melatonin co-treated with ortho-topolin riboside] affects organic acid metabolic process] which results in decreased abundance of Phosphoenolpyruvate, in Lung, Cell Line, Tumor (PMID 38325522)
- [[Melatonin co-treated with ortho-topolin riboside] affects organic acid metabolic process] which results in decreased abundance of Succinic Acid, in Lung, Cell Line, Tumor (PMID 38325522)
- ortho-topolin riboside affects organic acid metabolic process, in Lung, Cell Line, Tumor (PMID 35066937, 38325522)
- ortho-topolin riboside affects organic acid metabolic process, in Lung, Cell Line (PMID 35066937)
- ortho-topolin riboside affects organic acid metabolic process, in A549 Cells (PMID 35066937, 38325522)
- [ortho-topolin riboside affects organic acid metabolic process] which results in decreased abundance of aminomalonic acid, in A549 Cells (PMID 35066937)
- [ortho-topolin riboside affects organic acid metabolic process] which results in decreased abundance of aminomalonic acid, in Lung, Cell Line, Tumor (PMID 35066937)
- [ortho-topolin riboside affects organic acid metabolic process] which results in decreased abundance of aminomalonic acid, in Lung, Cell Line (PMID 35066937)
- [ortho-topolin riboside affects organic acid metabolic process] which results in decreased abundance of Citric Acid, in A549 Cells (PMID 35066937)
- [ortho-topolin riboside affects organic acid metabolic process] which results in decreased abundance of fumaric acid, in Lung, Cell Line, Tumor (PMID 38325522)
- [ortho-topolin riboside affects organic acid metabolic process] which results in decreased abundance of Lactic Acid, in A549 Cells (PMID 35066937, 38325522)
- [ortho-topolin riboside affects organic acid metabolic process] which results in decreased abundance of Lactic Acid, in Lung, Cell Line, Tumor (PMID 35066937, 38325522)
- [ortho-topolin riboside affects organic acid metabolic process] which results in decreased abundance of Lactic Acid, in Lung, Cell Line (PMID 35066937)
- [ortho-topolin riboside affects organic acid metabolic process] which results in decreased abundance of malic acid, in A549 Cells (PMID 35066937, 38325522)
- [ortho-topolin riboside affects organic acid metabolic process] which results in decreased abundance of malic acid, in Lung, Cell Line, Tumor (PMID 35066937, 38325522)
- [ortho-topolin riboside affects organic acid metabolic process] which results in decreased abundance of malic acid, in Lung, Cell Line (PMID 35066937)
- [ortho-topolin riboside affects organic acid metabolic process] which results in decreased abundance of Phosphoenolpyruvate, in Lung, Cell Line, Tumor (PMID 38325522)
- [ortho-topolin riboside affects organic acid metabolic process] which results in decreased abundance of Succinic Acid, in Lung, Cell Line, Tumor (PMID 38325522)
- [ortho-topolin riboside affects organic acid metabolic process] which results in increased abundance of aminomalonic acid, in A549 Cells (PMID 35066937)
- [ortho-topolin riboside affects organic acid metabolic process] which results in increased abundance of aminomalonic acid, in Lung, Cell Line, Tumor (PMID 38325522)
- [ortho-topolin riboside affects organic acid metabolic process] which results in increased abundance of Lactic Acid, in A549 Cells (PMID 35066937)
- ortho-topolin riboside affects phosphatidylcholine metabolic process, in Lung, Cell Line, Tumor (PMID 35066937)
- ortho-topolin riboside affects phosphatidylcholine metabolic process, in Lung, Cell Line (PMID 35066937)
- ortho-topolin riboside affects phosphatidylcholine metabolic process, in A549 Cells (PMID 35066937)
- [ortho-topolin riboside affects phosphatidylcholine metabolic process] which affects the abundance of Phosphatidylcholines, in Lung, Cell Line, Tumor (PMID 35066937)
- [ortho-topolin riboside affects phosphatidylcholine metabolic process] which affects the abundance of Phosphatidylcholines, in Lung, Cell Line (PMID 35066937)
- [ortho-topolin riboside affects phosphatidylcholine metabolic process] which results in increased abundance of Phosphatidylcholines, in A549 Cells (PMID 35066937)
- ortho-topolin riboside affects phosphatidylethanolamine metabolic process, in Lung, Cell Line, Tumor (PMID 35066937)
- ortho-topolin riboside affects phosphatidylethanolamine metabolic process, in Lung, Cell Line (PMID 35066937)
- ortho-topolin riboside affects phosphatidylethanolamine metabolic process, in A549 Cells (PMID 35066937)
- [ortho-topolin riboside affects phosphatidylethanolamine metabolic process] which affects the abundance of phosphatidylethanolamine, in Lung, Cell Line, Tumor (PMID 35066937)
- [ortho-topolin riboside affects phosphatidylethanolamine metabolic process] which affects the abundance of phosphatidylethanolamine, in Lung, Cell Line (PMID 35066937)
- [ortho-topolin riboside affects phosphatidylethanolamine metabolic process] which results in increased abundance of phosphatidylethanolamine, in A549 Cells (PMID 35066937)
- ortho-topolin riboside affects phosphatidylglycerol metabolic process, in Lung, Cell Line, Tumor (PMID 35066937)
- ortho-topolin riboside affects phosphatidylglycerol metabolic process, in Lung, Cell Line (PMID 35066937)
- ortho-topolin riboside affects phosphatidylglycerol metabolic process, in A549 Cells (PMID 35066937)
- [ortho-topolin riboside affects phosphatidylglycerol metabolic process] which affects the abundance of Phosphatidylglycerols, in Lung, Cell Line, Tumor (PMID 35066937)
- [ortho-topolin riboside affects phosphatidylglycerol metabolic process] which results in decreased abundance of Phosphatidylglycerols, in A549 Cells (PMID 35066937)
- [ortho-topolin riboside affects phosphatidylglycerol metabolic process] which results in decreased abundance of Phosphatidylglycerols, in Lung, Cell Line (PMID 35066937)
- [ortho-topolin riboside affects phosphatidylglycerol metabolic process] which results in increased abundance of Phosphatidylglycerols, in A549 Cells (PMID 35066937)
- ortho-topolin riboside affects phosphatidylinositol metabolic process, in A549 Cells (PMID 35066937)
- ortho-topolin riboside affects phosphatidylinositol metabolic process, in Lung, Cell Line, Tumor (PMID 35066937)
- ortho-topolin riboside affects phosphatidylinositol metabolic process, in Lung, Cell Line (PMID 35066937)
- [ortho-topolin riboside affects phosphatidylinositol metabolic process] which affects the abundance of Phosphatidylinositols, in Lung, Cell Line, Tumor (PMID 35066937)
- [ortho-topolin riboside affects phosphatidylinositol metabolic process] which affects the abundance of Phosphatidylinositols, in Lung, Cell Line (PMID 35066937)
- [ortho-topolin riboside affects phosphatidylinositol metabolic process] which results in decreased abundance of Phosphatidylinositols, in A549 Cells (PMID 35066937)
- ortho-topolin riboside affects phosphatidylserine metabolic process, in Lung, Cell Line, Tumor (PMID 35066937)
- ortho-topolin riboside affects phosphatidylserine metabolic process, in Lung, Cell Line (PMID 35066937)
- ortho-topolin riboside affects phosphatidylserine metabolic process, in A549 Cells (PMID 35066937)
- [ortho-topolin riboside affects phosphatidylserine metabolic process] which affects the abundance of Phosphatidylserines, in A549 Cells (PMID 35066937)
- [ortho-topolin riboside affects phosphatidylserine metabolic process] which affects the abundance of Phosphatidylserines, in Lung, Cell Line, Tumor (PMID 35066937)
- [ortho-topolin riboside affects phosphatidylserine metabolic process] which affects the abundance of Phosphatidylserines, in Lung, Cell Line (PMID 35066937)
- [ortho-topolin riboside affects phosphatidylserine metabolic process] which results in increased abundance of Phosphatidylserines, in A549 Cells (PMID 35066937)
- ortho-topolin riboside affects putrescine metabolic process, in A549 Cells (PMID 35066937)
- ortho-topolin riboside affects putrescine metabolic process, in Lung, Cell Line, Tumor (PMID 35066937, 38325522)
- ortho-topolin riboside affects putrescine metabolic process, in Lung, Cell Line (PMID 35066937)
- [ortho-topolin riboside affects putrescine metabolic process] which results in decreased abundance of Putrescine, in Lung, Cell Line, Tumor (PMID 35066937)
- [ortho-topolin riboside affects putrescine metabolic process] which results in decreased abundance of Putrescine, in Lung, Cell Line (PMID 35066937)
- [ortho-topolin riboside affects putrescine metabolic process] which results in increased abundance of Putrescine, in A549 Cells (PMID 35066937)
- [ortho-topolin riboside affects putrescine metabolic process] which results in increased abundance of Putrescine, in Lung, Cell Line, Tumor (PMID 38325522)
- [Melatonin co-treated with ortho-topolin riboside] affects taurine metabolic process, in A549 Cells (PMID 38325522)
- [Melatonin co-treated with ortho-topolin riboside] affects taurine metabolic process, in Lung, Cell Line, Tumor (PMID 38325522)
- [[Melatonin co-treated with ortho-topolin riboside] affects taurine metabolic process] which results in decreased abundance of hypotaurine, in A549 Cells (PMID 38325522)
- [[Melatonin co-treated with ortho-topolin riboside] affects taurine metabolic process] which results in increased abundance of hypotaurine, in Lung, Cell Line, Tumor (PMID 38325522)
- ortho-topolin riboside affects taurine metabolic process, in Lung, Cell Line, Tumor (PMID 38325522)
- [ortho-topolin riboside affects taurine metabolic process] which results in increased abundance of hypotaurine, in Lung, Cell Line, Tumor (PMID 38325522)
- [Melatonin co-treated with ortho-topolin riboside] affects uracil metabolic process, in A549 Cells (PMID 38325522)
- [Melatonin co-treated with ortho-topolin riboside] affects uracil metabolic process, in Lung, Cell Line, Tumor (PMID 38325522)
- [[Melatonin co-treated with ortho-topolin riboside] affects uracil metabolic process] which affects the abundance of Uracil, in Lung, Cell Line, Tumor (PMID 38325522)
- [[Melatonin co-treated with ortho-topolin riboside] affects uracil metabolic process] which results in decreased abundance of Uracil, in A549 Cells (PMID 38325522)
- ortho-topolin riboside affects uracil metabolic process, in Lung, Cell Line, Tumor (PMID 35066937)
- ortho-topolin riboside affects uracil metabolic process, in A549 Cells (PMID 35066937)
- [ortho-topolin riboside affects uracil metabolic process] which results in decreased abundance of Uracil, in A549 Cells (PMID 35066937)
- [ortho-topolin riboside affects uracil metabolic process] which results in decreased abundance of Uracil, in Lung, Cell Line, Tumor (PMID 35066937)
- [ortho-topolin riboside affects uracil metabolic process] which results in increased abundance of Uracil, in A549 Cells (PMID 35066937)
- ortho-topolin riboside affects uridine metabolic process, in Lung, Cell Line, Tumor (PMID 35066937, 38325522)
- ortho-topolin riboside affects uridine metabolic process, in Lung, Cell Line (PMID 35066937)
- ortho-topolin riboside affects uridine metabolic process, in A549 Cells (PMID 35066937, 38325522)
- [ortho-topolin riboside affects uridine metabolic process] which results in decreased abundance of Uridine, in Lung, Cell Line, Tumor (PMID 35066937, 38325522)
- [ortho-topolin riboside affects uridine metabolic process] which results in decreased abundance of Uridine, in Lung, Cell Line (PMID 35066937)
- [ortho-topolin riboside affects uridine metabolic process] which results in decreased abundance of Uridine, in A549 Cells (PMID 35066937, 38325522)
- ortho-topolin riboside affects xanthine metabolic process, in A549 Cells (PMID 38325522)
- [ortho-topolin riboside affects xanthine metabolic process] which results in increased abundance of Xanthine, in A549 Cells (PMID 38325522)
